# 2-chloroethanol:cytochrome c oxidoreductase
KEGG reaction R09128

Equation:
2-Chloroethanol + 2 Ferricytochrome cL <=> Chloroacetaldehyde + 2 Ferrocytochrome cL + 2 H+

Compounds:
  H+ (C00080, H)
  2-Chloroethanol (C06753, C2H5ClO)
  Chloroacetaldehyde (C06754, C2H3ClO)
  Ferricytochrome cL (C18233)
  Ferrocytochrome cL (C18234)

Substrate-product pairs:
  2-Chloroethanol / Chloroacetaldehyde (RC00087)

Pathways:
  Chloroalkane and chloroalkene degradation (map00625)
  Metabolic pathways (map01100)
  Microbial metabolism in diverse environments (map01120)

Enzymes:
  and (EC 1.1.2.7)

Orthologs:
  methanol dehydrogenase (cytochrome c) subunit 1 (mdh1, mxaF, K14028)
  methanol dehydrogenase (cytochrome c) subunit 2 (mdh2, mxaI, K14029)
